# Fe3+
KEGG compound C14819
Also called: Fe(III); Ferric ion; Iron(3+)

[Properties]
* Formula: Fe
* Exact mass: 55.9349
* Mol weight: 55.85

[Reactions]
* Oxygen + 4 Fe2+ + 4 H+ <=> 4 Fe3+ + 2 H2O (R00078, EC 1.16.3.1)
* NAD+ + 2 Fe2+ <=> NADH + H+ + 2 Fe3+ (R00092, EC 1.16.1.7)
* Transferrin[Fe(III)]2 <=> Apotransferrin + 2 Fe3+ (R04155)
* Ferrocytochrome c + Fe3+ <=> Ferricytochrome c + Fe2+ (R05318, EC 1.16.2.1)
* Apoferritin + n Fe3+ <=> Ferritin (R09422)
* 2 Fe2+ + NADP+ + H+ <=> 2 Fe3+ + NADPH (R09541, EC 1.16.1.9)
* Ascorbate + Fe3+ <=> Monodehydroascorbate + Fe2+ (R09739, EC 7.2.1.3)

[Pathways]
* Porphyrin metabolism (map00860)
* ABC transporters (map02010)
* Two-component system (map02020)
* Hormone signaling (map04081)
* Ferroptosis (map04216)
* TGF-beta signaling pathway (map04350)
* Mineral absorption (map04978)

[Networks]
* Ferroptosis (nt06525)

[Cross-references]
* PubChem: 17395817
* ChEBI: 29034
* PDB-CCD: FE[PDBj]
* J-GLOBAL: J300.942D
